Relations of Homo sapiens URAD in Comparative Toxicogenomics Database, through Pathway Commons

URAD is affected by benzo[a]pyrene [PMID 27901495]; triclosan [PMID 30510588].